# 10-Deacetylbaccatin III
KEGG compound C11700

[Properties]
- Formula: C29H36O10
- Exact mass: 544.2308
- Mol weight: 544.59

[Reactions]
- 10-Deacetyl-2-debenzoylbaccatin III + Benzoyl-CoA <=> 10-Deacetylbaccatin III + CoA (R06310, EC 2.3.1.166)
- 10-Deacetylbaccatin III + Acetyl-CoA <=> Baccatin III + CoA (R06311, EC 2.3.1.167)
- 10-Deacetyl-1-deoxybaccatin III + [Reduced NADPH---hemoprotein reductase] + Oxygen <=> 10-Deacetylbaccatin III + [Oxidized NADPH---hemoprotein reductase] + H2O (R13494, EC 1.14.14.192)

[Pathways]
- Diterpenoid biosynthesis (map00904)
- Metabolic pathways (map01100)
- Biosynthesis of secondary metabolites (map01110)

[Classification]
- Phytochemical compounds > Terpenoids > Diterpenoids (C20) > Taxanes
- Natural toxins > Phytotoxins > Terpenoids > Diterpenoids

[Cross-references]
- CAS: 32981-86-5
- PubChem: 13865
- ChEBI: 18193
- KNApSAcK: C00035995
- J-GLOBAL: J510.941H
